Pathway figure: Main metabolic pathway network related to differentially expressed proteins (DEPs)
Paper: Comparative Analysis of Microalgae’s Physiological Responses to Fibrous and Layered Clay Minerals. Zhongquan Jiang, et al. Biology (Basel). 2025 Jun;14(6). PMC12189120, F8
Candidate Homo sapiens genes, from OCR of the figure and alias matching: TNFSF14, PSEN2, TFF1, TAS2R64P, H3P2, CARTPT, ITGA5, ITGB1, ALYREF, DECR1, ATP8A2, WDTC1, FLNB, USO1, NXF1, SEC14L2, TAP1, TAP2, ABCB9, MPEG1

Caption: Main metabolic pathway network related to differentially expressed proteins (DEPs). The color bar indicates the degree of up–down adjustment of DEPs (C for CK; P for Pal (200 mg/L); M for Mt (200 mg/L)). IF2CP, CPLS1 genes: related to the transformation of precursor substances into chloroplasts; CAB4, CAB7 and CHLG genes: related to chlorophyll synthesis; SAMC1 and odhA genes: related to cellular respiration; psbH and OHP1 genes: related to Photosystem II synthesis
